An enzyme

## Reaction
  Endohydrolysis of (1->4)-beta-D-galactosidic linkages in blood group A and B substances

This enzyme is blood-group-substance endo-1,4-beta-galactosidase.
EC 3.2.1.102
Class: Hydrolases > Glycosylases > Glycosidases, i.e. enzymes that hydrolyse O- and S-glycosyl compounds
Systematic name: blood-group-substance 4-beta-D-galactanohydrolase
Also called: endo-beta-galactosidase (ambiguous); blood-group-substance 1,4-beta-D-galactanohydrolase

## Comment
  Hydrolyses the 1,4-beta-D-galactosyl linkages adjacent to a 1,3-alpha-D-galactosyl or N-acetylgalactosaminyl residues and a 1,2-alpha-D-fucosyl residue.

## Orthologs
  blood-group-substance endo-1,4-beta-galactosidase (eabC, K28928)

## History
  EC 3.2.1.102 created 1984

## References
  Fukuda MN and Matsumura G. Endo-beta-galactosidase of Escherichia freundii. Purification and endoglycosidic action on keratan sulfates, oligosaccharides, and blood group active glycoprotein. J Biol Chem 251:6218-25 (1976) PMID:135762
  Nakazawa K and Suzuki S. Purification of Keratan Sulfate-endogalactosidase and its action on keratan sulfates of different origin. J Biol Chem 250:912-7 (1975) PMID:234443
  Takasaki S and Kobata A. Purification and characterization of an endo-beta-galactosidase produced by Diplococcus pneumoniae. J Biol Chem 251:3603-9 (1976) PMID:6459
